Candidate Homo sapiens genes, from OCR of the figure and alias matching: AIMP2, AKT1, AKT2, AKT3, NOS3, ENO4, CRK, MAPK14, MAPK1, GRAP2, AHSA1, POLDIP2, MAPK11, MAPK12, MAPK13, CREB1, CREB3, CREB5, CREB3L1, CREB3L2, CREB3L3, CREB3L4, CREM, ATF1, ATF2

Caption: Schematic of the potential role and mechanisms of icariin in HG-induced EPC dysfunction. Icariin can inhibit the activation of the p38/CREB signaling pathway induced by HG in EPCs, and activate the Akt/eNOS/NO signaling pathway that is inhibited by HG in EPCs. It is proposed that via these mechanisms, icariin attenuates HG-induced EPC dysfunction. CREB, cAMP response element binding protein; eNOS, endothelial nitric oxide synthase; EPC, endothelial progenitor cell; HG, high glucose; NO, nitric oxide; p-, phosphorylated.
Paper: Icariin reduces high glucose-induced endothelial progenitor cell dysfunction via inhibiting the p38/CREB pathway and activating the Akt/eNOS/NO pathway. Sisi Chen, et al. Exp Ther Med. 2019 Dec;18(6):4774-4780. PMC6861942, F4
Pathway figure: The potential role and mechanisms of icariin in HG-induced EPC dysfunction
